ywrE
Bacillus subtilis 168, DBTBS 4.1

Genes
Genes Synonyms Direction Genome position Function COG ID
ywrE
+ 3718794..3719129

ywrE-BAC  

Operon evidence: downstream genes are on the opposite strand
Reference: Huang X, et al. (1999)

Promoters

Binding factor Regulation Location Absolute position Binding seq.(cis-element) Experimental evidence
SigW Promoter -39:+4 3718738..3718780 TTTTATGAAACGTTTTTCCTTTTTCTTCGTATAAAGGTAGATT Huang X, et al. (1999): S1
Cao M, et al. (2002): AR

Terminator

No Data
